MNXR196544: reaction in the MetaNetX namespace

Reaction: 5-chlorocarbonyl-4-hydroxy-penta-2,4-dienoate (MNXM1363474) + H2O (WATER) = maleylacetate (MNXM1363849) + 2 H(+) (MNXM1) + chloride (MNXM735978)
Mass and charge balanced.
Compounds:
- 5-chlorocarbonyl-4-hydroxy-penta-2,4-dienoate (MNXM1363474; chebi:140625), C6H4ClO4, charge -1, SMILES O=C([O-])C=CC(O)=CC(=O)Cl
- H2O (WATER; mnx:WATER), H2O, charge 0, SMILES [H]O[H]
- maleylacetate (MNXM1363849; chebi:16468), C6H4O5, charge -2, SMILES O=C([O-])/C=C\C(=O)CC(=O)[O-]
- H(+) (MNXM1; mnx:PROTON), H, charge 1, SMILES [H+]
- chloride (MNXM735978; chebi:17996), Cl, charge -1, SMILES [Cl-]

The same reaction in each source database:
- Rhea 56628: 5-chlorocarbonyl-4-hydroxy-penta-2,4-dienoate + H2O = maleylacetate + chloride + 2 H(+)
